A compound

Properties:
* Formula: C110H208N2O26P2
* Exact mass: 2035.4491
* Mol weight: 2036.7738

Classification:
* Lipids > SL  Saccharolipids > SL01 Acylaminosugars > SL0107 Heptaacylaminosugars

Name of this compound: Diphosphoryl heptaacyl lipid A
KEGG compound C13909

Cross-references:
* PubChem: 854154
* ChEBI: 34723
* LIPIDMAPS: LMSL01070001
* PDB-CCD: TQN[PDBj]
* 3DMET: B05684
* NIKKAJI: J2.787.104F
